4 reactions in ModelSEED biochemistry, ordered through shared intermediates.

1. rxn01466 | Geranyl-diphosphate:isopentenyl-diphosphate geranyltrans-transferase | Isopentenyldiphosphate + Geranyldiphosphate => PPi + Farnesyldiphosphate | EC 2.5.1.10
2. rxn01486 | trans,trans-Farnesyl-diphosphate:isopentenyl-diphosphate farnesyltranstransferase | Isopentenyldiphosphate + Farnesyldiphosphate => PPi + Geranylgeranyl diphosphate | EC 2.5.1.29
3. rxn45728 | unnamed reaction | Geranylgeranyl diphosphate <=> PPi + phomopsene
4. rxn46701 | unnamed reaction | phomopsene => methyl phomopsenoate

Name of this MetaCyc pathway: methyl phomopsenoate biosynthesis
Classes: Diterpenoid Biosynthesis; Terpenoid Biosynthesis; Secondary Metabolite Biosynthesis
Contains: geranylgeranyl diphosphate biosynthesis